# toll like
Organism: Homo sapiens
Source: HGNC, functional category of intercellular communication
Parent category: receptor

Members (10):
- TLR1, TLR10, TLR2, TLR3, TLR4, TLR5, TLR6, TLR7, TLR8, TLR9